Organism: Homo sapiens
Source: DisGeNet, disease

Members (2):
AIP, CDH23

Category: PITUITARY ADENOMA PREDISPOSITION (disorder)